Organism: Homo sapiens
Source: PhosphoSitePlus regulatory sites

Modified sites with a known effect (2):
- T53 phosphorylation: IFTTCVDtRWRYMLM | domain IRK | function: activity, inhibited | note: Phosphorylation dramatically inhibits channel activity. | PMID 10206975
- Y234 phosphorylation: YMTQEGEyLPLDQRD | domain IRK_C | function: activity, induced | note: increased channel current | PMID 21486282

Protein: KCNJ4 (potassium inwardly rectifying channel subfamily J member 4)
Protein type: Channel, potassium; Membrane protein, integral; Membrane protein, multi-pass
UniProt: P48050
